Pathway: dTTP biosynthesis
Organism: Pseudomonas putida (strain ATCC 700007 / DSM 6899 / JCM 31910 / BCRC 17059 / LMG 24140 / F1)

Class: Pyrimidine metabolism

Member: Thymidylate synthase, gene thyA (Pput_5043), UniProt A5WAK1, EC 2.1.1.45
  dUMP + (6R)-5,10-methylene-5,6,7,8-tetrahydrofolate = 7,8-dihydrofolate + dTMP [RHEA:12104]
  Location: Cytoplasm
  Function: Catalyzes the reductive methylation of 2'-deoxyuridine-5'-monophosphate (dUMP) to 2'-deoxythymidine-5'-monophosphate (dTMP) while utilizing 5,10-methylenetetrahydrofolate (mTHF) as the methyl donor and reductant in the reaction, yielding dihydrofolate (DHF) as a by-product. This enzymatic reaction provides an intracellular de novo source of dTMP, an essential precursor for DNA biosynthesis.
  Evidence for the pathway: by sequence model
